Reaction: 7,12-Decaketide intermediate 1 (MNXM10394) = Decaketide tricyclic intermediate (MNXM1368670)
Not balanced or not checked.
Compounds:
- 7,12-Decaketide intermediate 1 (MNXM10394; chebi:81682), C20H19O9S*, charge 0, SMILES [*]SC(=O)CC(=O)CC(=O)CC1=CC(O)=CC(O)=C1C(=O)CC(=O)CC(=O)CC(C)=O
- Decaketide tricyclic intermediate (MNXM1368670; seedM:cpd19972), C20H15O8, charge -1, SMILES CC(O)=CC(=O)C1=C(CC(=O)[O-])C=C2C=C3C=C(O)C=C(O)C3=C(O)C2=C1O

The same reaction in each source database:
- ModelSEED: 7,12-Decaketide intermediate 1 = Decaketide tricyclic intermediate

Names: R09350

Source identifiers: ModelSEED rxn16191
MetaNetX MNXR197404
